Pathway: phospholipid metabolism
Organism: Acholeplasma laidlawii

Class: Lipid metabolism

Member: Glycerol-3-phosphate acyltransferase, gene plsY, UniProt Q8L3A1, EC 2.3.1.275
  an acyl phosphate + sn-glycerol 3-phosphate = a 1-acyl-sn-glycero-3-phosphate + phosphate [RHEA:34075]
  Location: Cell membrane; Multi-pass membrane protein
  Function: Catalyzes the transfer of an acyl group from acyl-phosphate (acyl-PO(4)) to glycerol-3-phosphate (G3P) to form lysophosphatidic acid (LPA). This enzyme utilizes acyl-phosphate as fatty acyl donor, but not acyl-CoA or acyl-ACP.
  Evidence for the pathway: by sequence model
